Reaction: Geranyl diphosphate <-> Diphosphate + (-)-beta-Pinene (SABIO-RK)
Pathways: Biosynthesis of secondary metabolites; Monoterpenoid biosynthesis
KEGG Reaction: R05766